Transport systems of one family in the Transporter Classification Database (β-Barrel Porins).

Putative outer membrane porin
  Example: OMP of Acinetobacter johnsonii (D0SAV4) [γ-Proteobacteria]
  Substrates: molecule
  Protein: D0SAV4 - Putative uncharacterized protein - Acinetobacter johnsonii SH046 - 1 TMS

OmpIIIA or RopA of 340 - 166 aas and 1 N-terminal TMS. RopA and RopB (TC# 1.B.4.2.19), which have β-barrel structures, may be involved in the control of plant-microbial symbiosis. Kosolapova et al. 2019 demonstrated that the full-length RopA and RopB proteins form amyloid fibrils in vitro. These fibrils are β-sheet-rich, bind Thioflavin T (ThT), exhibit green birefringence upon staining with Congo Red (CR), and resist treatment with ionic detergents and proteases. Heterologously expressed RopA and RopB intracellularly aggregate in yeast and assemble into amyloid fibrils at the surface of E. coli. The capsules of the R. leguminosarum cells bind CR, exhibit green birefringence, and contain fibrils of RopA and RopB in vivo (Kosolapova et al. 2019). Based on similarity, they form passive diffusion pores that allow small molecular weight hydrophilic materials to cross the outer membrane.
  Example: OmpIIIA or RopA of Rhizobium leguminosarum [Bacteria]
  Substrates: molecule
  Protein: ropA (Q05811) - Outer membrane protein IIIA - Rhizobium leguminosarum bv. viciae - 1 TMS - Cell outer membrane
  PMIDs: 1370281

Porin family protein
  Example: HMPREF0731_0100 of Roseomonas cervicalis ATCC 49957 [Proteobacteria]
  Substrates: molecule
  Protein: D5RG91 - Porin family protein - Roseomonas cervicalis ATCC 49957 - 1 TMS

Porin
  Example: MetexDRAFT_5733 of Methylobacterium extorquens DSM 13060 [Proteobacteria]
  Substrates: molecule
  Protein: H1KSX0 - Porin - Methylobacterium extorquens DSM 13060

Porin
  Example: Bind_1873 of Beijerinckia indica subsp. indica [Proteobacteria]
  Substrates: molecule
  Protein: B2IE99 - Porin - Beijerinckia indica subsp. indica (strain ATCC 9039 / DSM 1715 / NCIB 8712)

Putative uncharacterized protein
  Example: Smlt2944 of Stenotrophomonas maltophilia [Bacteria]
  Protein: B2FIM5 - Putative uncharacterized protein - Stenotrophomonas maltophilia (strain K279a) - 1 TMS
  PMIDs: 18419807

Secreted porin family protein
  Example: Sfri_0510 of Shewanella frigidimarina [Bacteria]
  Substrates: molecule
  Protein: SFRI_RS20945 (Q088E4) - Secreted porin family protein - Shewanella frigidimarina (strain NCIMB 400) - 1 TMS

Putative uncharacterized proteinNoneBpro_0404 of Polaromonas sp.
  Protein: Q12GH4 - Putative uncharacterized protein - Polaromonas sp. (strain JS666 / ATCC BAA-500) - 1 TMS

Putative porin of 539 aas
  Example: Porin of Rhodopirellula sallentina [Planctomycetes]
  Substrates: molecule
  Protein: M5U088 - Porin - Rhodopirellula sallentina SM41 - 1 TMS

Putative porin of 450 aas
  Example: Porin of Pelodictyon luteolum [Chlorobi]
  Substrates: molecule
  Protein: Q3B2E7 - Putative uncharacterized protein - Pelodictyon luteolum (strain DSM 273)

Probable porin of 345 aas and 16 beta strands, RopA1. Required for infection by two phage, ΦM12 and N3 (Crook et al. 2013).
  Example: RopA1 of Sinorhizobium meliloti [Proteobacteria]
  Substrates: molecule
  Protein: Q92R60 - Probable outer membrane protein - Rhizobium meliloti (strain 1021) (Ensifer meliloti) - 1 TMS

Putative porin of 506 aas, BLpp. Induced by glyphosate (N-[phosphonomethyl] glycine) when applied to Bradyrhizobium sp. (Lupinus)-nodulated lupin plants but not when applied to free living cultures (de María et al. 2007).
  Example: BLpp of Bradyrhizobium sp. (Lupinus)
  Substrates: molecule
  Protein: Q6JIY7 - Putative porin - Bradyrhizobium sp. ISLU16 - 1 TMS

Outer membrane porin, RopAe of 338 aas. It is induced by copper deficiency and transports copper ions (González-Sánchez et al. 2018).
  Example: RopAe of Rhizobium etli
  Substrates: copper(2+)
  Protein: Q2K0Q0 - Porin - Rhizobium etli (strain CFN 42 / ATCC 51251) - 1 TMS - Cell outer membrane / Multi-pass membrane protein

Omp43 of 402 aas and 1 N-terminal TMS. This 43-kDa OMP is the major porin protein in Bartonella henselae strains, and its loss leads to changes to the expression of many genes (Kang et al. 2018).
  Example: Omp43 of Bartonella henselae
  Protein: Q9L7A9 - Porin - Bartonella henselae - 1 TMS - Cell outer membrane / Multi-pass membrane protein

Porin Omp2B of 362 aas. Allows facilitated diffusion of solutes through the porin (Vassen et al. 2019). Among surface protein antigens, the Omp2a and Omp2b porins display the highest diversity in Brucella species. The genes coding for these proteins are closely linked in the Brucella genome and oriented in opposite directions. They share between 85 and 100% sequence identity depending on the Brucella species, biovar, or genotype. Only the omp2b gene copy has been shown to be expressed, and genetic variation is extensively generated by gene conversion between the two copies. Size reduction occurred affecting the region encoding the surface L5 loop of the porin, previously shown to be critical in sugar permeability, followed by a nucleotide reduction in the surface L8 loop-encoding region. It resulted in a final omp2b gene size shared between two distinct clades of non-classical Brucella spp. (African bullfrog isolates) and the group of classical Brucella species (Leclercq et al. 2019).
  Example: Omp2B of Brucella abortus
  Substrates: molecule
  Protein: omp2b (Q44665) - Porin Omp2b - Brucella abortus (strain S19) - 1 TMS - Cell outer membrane / Multi-pass membrane protein

Together, these records describe The Outer Membrane Channel (OMC) Family (TC 1.B.70).